Pathway figure: Proteomics Analysis Identifies Molecular Targets Related to Diabetes Mellitus-associated Bladder Dysfunction
Paper: Proteomics Analysis Identifies Molecular Targets Related to Diabetes Mellitus-associated Bladder Dysfunction . Elizabeth Yohannes, et al. Mol Cell Proteomics. 2008 Jul;7(7):1270-1285. PMC2493381, F6

Caption: Integrin-mediated cell adhesion pathway showing the response of some of the proteins on the map to STZ-induced diabetes. The various proteins on this map are represented by different symbols (representing the functional class of the protein). Thermometers with blue or red shading next to symbols depict proteins identified in the present study: blue color represents the proteins that were down in the STZ-induced diabetic relative to control group. P indicates phosphorylation, B indicates binding, Cn, competition; T, transformation; MLCK, myosin light chain kinase; ROCK, Rho-associated kinase; GAP, GTPase-activating protein; LIMK, LIM kinase; FAK, focal adhesion kinase; MLCP (cat), myosin light chain phosphatase, catalytic; MLCP (reg), myosin light chain phosphatase, regulatory; MRLC, myosin regulatory light chain; PI(4,5)P2, phosphatidylinositol 4,5-bisphosphate; PI(4)P, phosphatidylinositol 4-phosphate; PIPKI, phosphatidylinositol phosphate kinase type I; N-WASP, neural Wiskott-Aldrich syndrome protein; MELC, myosin essential light chain; CRKII, v-crk sarcoma virus CT10 oncogene homolog.
